pyrronazol B biosynthetic gene cluster from Nannocystis pusilla (MIBiG BGC0001750)

Organism: Nannocystis pusilla (NCBI taxon 889268)
Biosynthetic class: NRPS, Type I; PKS
Locus: MF817819.1
Annotation: completeness unknown, quality questionable.

Compounds
- pyrronazol B: C17H17ClN2O4, 348.0877 Da; SMILES COC1=CC(=O)O[C@H]([C@H]1C)C1=COC(=N1)C(\C)=C\C1=CC=C(Cl)N1; database ids npatlas:NPA013257

Genes, in cluster order
- pynA (ATG32069.1; 241 aa, - strand): methyltransferase
- pynB (ATG32070.1; 380 aa, + strand): proline dehydrogenase. predicted role: biosynthetic, additional; domains Acyl-CoA_dh_N, Acyl-CoA_dh_M, Acyl-CoA_dh_1
- pynC (ATG32071.1; 503 aa, + strand): proline specific adenylation domain-containing protein. predicted role: biosynthetic, additional; domain order AMP-binding
- pynD (ATG32072.1; 84 aa, + strand): acyl carrier protein. predicted role: biosynthetic, additional; domain order PP-binding
- pynE (ATG32073.1; 448 aa, + strand): FADH2/O2 dependent halogenase. predicted role: biosynthetic, additional; domains Trp_halogenase
- pynF (ATG32074.1; 731 aa, + strand): putative nonfunctional polyketide synthase module. predicted role: biosynthetic, additional; domain order PKS_KS(Hybrid-KS) - PKS_PP
- pynG (ATG32075.1; 1846 aa, + strand): polyketide synthase. predicted role: biosynthetic; domain order PKS_KS(Hybrid-KS) - PKS_AT - PKS_DH - PKS_KR - PKS_PP
- pynH (ATG32076.1; 1396 aa, + strand): nonribosomal peptide synthetase. predicted role: biosynthetic; domain order Heterocyclization - AMP-binding - PCP
- pynI (ATG32077.1; 1949 aa, + strand): polyketide synthase. predicted role: biosynthetic; domain order PKS_KS(Hybrid-KS) - PKS_AT - PKS_DH - PKS_KR - ACP
- pynJ (ATG32078.1; 1536 aa, + strand): polyketide synthase. predicted role: biosynthetic; domain order PKS_KS(Hybrid-KS) - PKS_AT - PKS_DH - PKS_PP
- pynK (ATG32079.1; 255 aa, + strand): thioesterase domain. predicted role: biosynthetic, additional; domain order Thioesterase
- pynL (ATG32080.1; 409 aa, + strand): cytochrome P450. predicted role: biosynthetic, additional; domains p450
- ATG32081.1 (193 aa, - strand): hypothetical protein
- ATG32082.1 (194 aa, - strand): hypothetical protein
- ATG32083.1 (278 aa, - strand): hypothetical protein
- ATG32084.1 (259 aa, - strand): NAD(P)H dehydrogenase. EC 1.6.5.2
- ATG32085.1 (300 aa, + strand): LysR family transcriptional regulator. predicted role: regulatory
- ATG32086.1 (124 aa, + strand): putative enoyl-CoA hydratase
- ATG32087.1 (151 aa, - strand): putative polyketide cyclase. domain order Polyketide_cyc2
- ATG32088.1 (213 aa, + strand): glutathione S-transferase family protein. predicted role: biosynthetic, additional; domains GST_N_3, GST_C
- ATG32089.1 (294 aa, - strand): AraC family transcriptional regulator. predicted role: regulatory
- ATG32090.1 (299 aa, + strand): AraC-type DNA-binding protein. predicted role: regulatory

Assembly line
Modules named Unk have no recorded position, so they may be out of order or listed twice.
Module Unk01 on pynC (NRPS type1): adenylation selecting proline [Feeding study; Mass spectrometry; Homology]
Module Unk02 on pynH (NRPS type1): adenylation selecting serine [Feeding study; Mass spectrometry; Homology]

References: PMID 28944573